MNXR204500: reaction in the MetaNetX namespace

Reaction: crotonobetaine [side 1] + H(+) [side 1] + ADP [side 1] + phosphate [side 1] = crotonobetaine [side 2] + ATP [side 1] + H2O [side 1]
Mass and charge balanced. Transport between compartments.

The same reaction in each source database:
- VMH CTBTabc: Water [cytosol] + ATP [cytosol] + crotonobetaine [extracellular] => h [cytosol] + ADP [cytosol] + hydrogenphosphate [cytosol] + crotonobetaine [cytosol]
- VMH CTBTabcpp: Water [cytosol] + ATP [cytosol] + crotonobetaine [periplasm] => h [cytosol] + ADP [cytosol] + hydrogenphosphate [cytosol] + crotonobetaine [cytosol]
